MiR-34c binds to STC1 to inhibit the activation of the JNK pathway, resulting in the suppression of the osteogenic differentiation and calcification degree in VICs
MicroRNA-34c Inhibits Osteogenic Differentiation and Valvular Interstitial Cell Calcification via STC1-Mediated JNK Pathway in Calcific Aortic Valve Disease. Lieming Yang, et al. Front Physiol. 2020;11:829. PMC7489094, F6

Candidate Homo sapiens genes, from OCR of the figure and alias matching: STC1, MAPK8, MAPK9, MAPK10
